Caption: Insect Trehalose-Based Energy Metabolism as a Blueprint for Metabolic Efficiency. This schematic illustrates the core metabolic pathway of trehalose utilization in ants, highlighting mechanisms that contribute to their metabolic resilience despite high sugar intake. Trehalose is hydrolyzed by trehalase into glucose, which is phosphorylated into glucose-6-phosphate (Glucose 6P) and further processed through glycolysis or stored as glycogen. Key enzymes such as hexokinase, aldolase, PGM, and PGAM2 regulate glycolytic flux. Glycogen metabolism, including synthesis by GlyS and breakdown via GlyP and autophagy, maintains sugar homeostasis. Pyruvate generated from glycolysis enters the TCA cycle, producing ATP. While humans lack a trehalose-based metabolic system, this insect model demonstrates a tightly regulated energy buffering mechanism that could inspire future diabetes therapies, such as synthetic enzyme engineering or trehalose pathway mimetics for enhancing glycemic stability. This figure is not a proposal to replace glucose with trehalose in humans, but to showcase potential biochemical strategies to optimize glucose handling under metabolic stress
Paper: Nature’s blueprint for sugar metabolism: translating bee and ant strategies into human diabetes therapies. Fahrul Nurkolis, et al. Diabetol Metab Syndr. 2025;17(NA). PMC12144844, F1
Pathway figure: Insect Trehalose-Based Energy Metabolism as a Blueprint for Metabolic Efficiency
